Regulated entity: FBXO43
Type: protein
Organism: Homo sapiens
Identifier: Q4G163
Protein name: F-box only protein 43

Curated causal relations that act on it:
CAMK2A (Calcium/calmodulin-dependent protein kinase type II subunit alpha) up-regulates the activity of FBXO43 by phosphorylation at Ser192 (NLEKNIPsSASGFSR).
  Evidence (PMID 16407128; in vitro): CaMKII and polo-like kinase 1 sequentially phosphorylate the cytostatic factor Emi2/XErp1 to trigger its destruction and meiotic exit.   these results implicate the 192RSST motif of Emi2 as a critical molecular target of CaMKII during CSF release

CAMK2G (Calcium/calmodulin-dependent protein kinase type II subunit gamma) down-regulates the activity of FBXO43 by phosphorylation.
  Evidence (PMID 25546390; Homo sapiens): Activated CaMKII and polo-like kinase simultaneously phosphorylate and inactivate Emi2 [ xref , xref , xref , xref , xref ]).